# APEX1 (apurinic/apyrimidinic endodeoxyribonuclease 1)

Organism: Homo sapiens
Source: TRRUST v2
Content: regulatory links found by sentence-based text mining and checked by hand

Activated targets (5):
- CCL2 (C-C motif chemokine ligand 2): PMID 17045925
- NFKB1 (nuclear factor kappa B subunit 1): PMID 17045925
- RELA (RELA proto-oncogene, NF-kB subunit): PMID 17045925
- CD19 (CD19 molecule): PMID 10666449
- SLC5A5 (solute carrier family 5 member 5): PMID 14630715

Repressed targets (2):
- CYP11B2 (cytochrome P450 family 11 subfamily B member 2): PMID 22652909
- PTH (parathyroid hormone): PMID 14633989
